RHEA:83895: guanosine(27) in tRNA(Tyr) + 2 S-adenosyl-L-methionine = N(2)-dimethylguanosine(27) in tRNA(Tyr) + 2 S-adenosyl-L-homocysteine + 2 H(+)

Left side:
- guanosine(27) in tRNA(Tyr): GENERIC:20240; reactive part GMP residue (CHEBI:74269, position 27)
- 2 x S-adenosyl-L-methionine [S-adenosyl-L-methionine zwitterion]: CHEBI:59789; formula C15H23N6O5S, charge 1; SMILES C[S+](CC[C@H]([NH3+])C(=O)[O-])C[C@H]1O[C@@H](n2cnc3c(N)ncnc32)[C@H](O)[C@@H]1O
Right side:
- N(2)-dimethylguanosine(27) in tRNA(Tyr): GENERIC:20241; reactive part N(2)-dimethylguanosine 5'-phosphate residue (CHEBI:74513, position 27)
- 2 x S-adenosyl-L-homocysteine [S-adenosyl-L-homocysteine zwitterion]: CHEBI:57856; formula C14H20N6O5S, charge 0; SMILES Nc1ncnc2c1ncn2[C@@H]1O[C@H](CSCC[C@H]([NH3+])C(=O)[O-])[C@@H](O)[C@H]1O
- 2 x H(+) [hydron]: CHEBI:15378; formula H, charge 1; SMILES [H+]
Reaction SMILES (left to right): *O[C@H]1[C@@H](O)[C@H](N2C=NC3=C2N=C(N)NC3=O)O[C@@H]1COP(*)(=O)[O-].C[S+](CC[C@H]([NH3+])C(=O)[O-])C[C@H]1O[C@@H](N2C=NC3=C2N=CN=C3N)[C@H](O)[C@@H]1O.C[S+](CC[C@H]([NH3+])C(=O)[O-])C[C@H]1O[C@@H](N2C=NC3=C2N=CN=C3N)[C@H](O)[C@@H]1O>>*O[C@H]1[C@@H](O)[C@H](N2C=NC3=C2N=C(N(C)C)NC3=O)O[C@@H]1COP(*)(=O)[O-].NC1=NC=NC2=C1N=CN2[C@@H]1O[C@H](CSCC[C@H]([NH3+])C(=O)[O-])[C@@H](O)[C@H]1O.NC1=NC=NC2=C1N=CN2[C@@H]1O[C@H](CSCC[C@H]([NH3+])C(=O)[O-])[C@@H](O)[C@H]1O.[H+].[H+]
Status: approved, chemically balanced.
Gene Ontology function: GO:0160248 tRNA (guanine(27)-N2)-dimethyltransferase activity

Enzymes curated in Swiss-Prot (6 proteins, 6 organisms):
- Homo sapiens (Human): TRMT1L, tRNA (guanine(27)-N(2))-dimethyltransferase (Q7Z2T5; physiological direction left-to-right; experimental; PMID:39786990, PMID:39786998)
- Bos taurus (Bovine): TRMT1L, tRNA (guanine(27)-N(2))-dimethyltransferase (A5D7S3; physiological direction left-to-right; by similarity)
- Macaca fascicularis (Crab-eating macaque) (Cynomolgus monkey): TRMT1L, tRNA (guanine(27)-N(2))-dimethyltransferase (Q4R6C7; physiological direction left-to-right; by similarity)
- Mus musculus (Mouse): Trmt1l, tRNA (guanine(27)-N(2))-dimethyltransferase (A2RSY6; physiological direction left-to-right; by similarity)
- Pongo abelii (Sumatran orangutan) (Pongo pygmaeus abelii): TRMT1L, tRNA (guanine(27)-N(2))-dimethyltransferase (Q5R5T0; physiological direction left-to-right; by similarity)
- Rattus norvegicus (Rat): Trmt1l, tRNA (guanine(27)-N(2))-dimethyltransferase (Q496Z9; physiological direction left-to-right; by similarity)

Literature: PMID:39786998, PMID:39786990
